Clemastine
Homo sapiens, Comparative Toxicogenomics Database, MeSH D002974

Clemastine results in decreased activity of protein:
- ABCB4 (PMID 28437613)
- KCNH2 (PMID 28551711)

Interactions in context:
- Clemastine binds to and results in decreased activity of HRH1 protein (PMID 2864258)

Effects on cell and tissue processes:
- Clemastine inhibits the reaction [Histamine results in increased positive regulation of vascular permeability], in Human Umbilical Vein Endothelial Cells (PMID 24385420)
